erythronolide mycarosyltransferase
KEGG ortholog K14367
Symbol: eryBV
EC: 2.4.1.328

Reactions catalysed
Erythronolide B + dTDP-L-mycarose <=> 3-O-alpha-Mycarosylerythronolide B + dTDP (R05530)

Pathways
Biosynthesis of 12-, 14- and 16-membered macrolides (map00522)
Type I polyketide structures (map01052)
Metabolic pathways (map01100)
Biosynthesis of secondary metabolites (map01110)

Modules
Erythromycin biosynthesis, propanoyl-CoA + methylmalonyl-CoA => deoxyerythronolide B => erythromycin A/B (M00774)

Functional classification
KEGG Orthology (KO) > Brite Hierarchies > Protein families: metabolism > Polyketide biosynthesis proteins
Enzymes > 2. Transferases > 2.4  Glycosyltransferases > 2.4.1  Hexosyltransferases > 2.4.1.328  erythronolide mycarosyltransferase
Polyketide biosynthesis proteins > Polyketide tailoring proteins > Glycosyltransferase

Cross-references
CAZy: GT1

References
Summers RG et al. Sequencing and mutagenesis of genes from the erythromycin biosynthetic gene cluster of Saccharopolyspora erythraea that are involved in L-mycarose and D-desosamine production. Microbiology 143:3251-62 (1997) PMID:9353926
Gaisser S et al. Analysis of seven genes from the eryAI-eryK region of the erythromycin biosynthetic gene cluster in Saccharopolyspora erythraea. Mol Gen Genet 256:239-51 (1997) PMID:9393448
